Plausible biosynthetic pathway for 1–6
Xuetonglactones A–F: Highly Oxidized Lanostane and Cycloartane Triterpenoids From Kadsura heteroclita Roxb. Craib. Nuzhat Shehla, et al. Front Chem. 2019;7:935. PMC6990113, F5
